RHEA:14209: UTP--hexose-1-phosphate uridylyltransferase

Enzyme classification: EC 2.7.7.10, UTP--hexose-1-phosphate uridylyltransferase
Equation: alpha-D-galactose 1-phosphate + UTP + H(+) = UDP-alpha-D-galactose + diphosphate
Left side:
- alpha-D-galactose 1-phosphate [α-D-galactose 1-phosphate(2−)]: CHEBI:58336; formula C6H11O9P, charge -2; SMILES O=P([O-])([O-])O[C@H]1O[C@H](CO)[C@H](O)[C@H](O)[C@H]1O
- UTP [UTP(4−)]: CHEBI:46398; formula C9H11N2O15P3, charge -4; SMILES O=c1ccn([C@@H]2O[C@H](COP(=O)([O-])OP(=O)([O-])OP(=O)([O-])[O-])[C@@H](O)[C@H]2O)c(=O)[nH]1
- H(+) [hydron]: CHEBI:15378; formula H, charge 1; SMILES [H+]
Right side:
- UDP-alpha-D-galactose [UDP-α-D-galactose(2−)]: CHEBI:66914; formula C15H22N2O17P2, charge -2; SMILES O=c1ccn([C@@H]2O[C@H](COP(=O)([O-])OP(=O)([O-])O[C@H]3O[C@H](CO)[C@H](O)[C@H](O)[C@H]3O)[C@@H](O)[C@H]2O)c(=O)[nH]1
- diphosphate [diphosphate(3−)]: CHEBI:33019; formula HO7P2, charge -3; SMILES O=P([O-])([O-])OP(=O)([O-])O
Reaction SMILES (left to right): O=P([O-])([O-])O[C@H]1O[C@H](CO)[C@H](O)[C@H](O)[C@H]1O.O=C1C=CN([C@@H]2O[C@H](COP(=O)([O-])OP(=O)([O-])OP(=O)([O-])[O-])[C@@H](O)[C@H]2O)C(=O)N1.[H+]>>O=C1C=CN([C@@H]2O[C@H](COP(=O)([O-])OP(=O)([O-])O[C@H]3O[C@H](CO)[C@H](O)[C@H](O)[C@H]3O)[C@@H](O)[C@H]2O)C(=O)N1.O=P([O-])([O-])OP(=O)([O-])O
Status: approved, chemically balanced.
Gene Ontology function: GO:0017103 UTP:galactose-1-phosphate uridylyltransferase activity
Cross-references: KEGG R00502; MetaCyc UTPHEXPURIDYLYLTRANS-RXN
Specific form of: a monosaccharide 1-phosphate + UTP + H(+) = a UDP-monosaccharide + diphosphate (RHEA:13205)

Literature: PMID:6304512, PMID:13115434, PMID:13549431, PMID:500588
